Organism: Homo sapiens

Subunits
DNA repair protein RAD51 homolog 3 (RAD51C, UniProt O43502). Essential for the homologous recombination (HR) pathway of DNA repair. Involved in the homologous recombination repair (HRR) pathway of double-stranded DNA breaks arising during DNA replication or induced by DNA-damaging agents. Part of the RAD21 paralog protein complexes BCDX2 and CX3 which act at different stages of the BRCA1-BRCA2-dependent HR pathway. Upon DNA damage, BCDX2 seems to act downstream of BRCA2 recruitment and upstream of RAD51 recruitment; CX3 seems to act downstream of RAD51 recruitment; both complexes bind predominantly to the intersection of the four duplex arms of the Holliday junction (HJ) and to junction of replication forks. The BCDX2 complex was originally reported to bind single-stranded DNA, single-stranded gaps in duplex DNA and specifically to nicks in duplex DNA. The BCDX2 subcomplex RAD51B:RAD51C exhibits single-stranded DNA-dependent ATPase activity suggesting an involvement in early stages of the HR pathway. Involved in RAD51 foci formation in response to DNA damage suggesting an involvement in early stages of HR probably in the invasion step. Has an early function in DNA repair in facilitating phosphorylation of the checkpoint kinase CHEK2 and thereby transduction of the damage signal, leading to cell cycle arrest and HR activation. Participates in branch migration and HJ resolution and thus is important for processing HR intermediates late in the DNA repair process; the function may be linked to the CX3 complex. Part of a PALB2-scaffolded HR complex containing BRCA2 and which is thought to play a role in DNA repair by HR. Protects RAD51 from ubiquitin-mediated degradation that is enhanced following DNA damage. Plays a role in regulating mitochondrial DNA copy number under conditions of oxidative stress in the presence of RAD51 and XRCC3. Contributes to DNA cross-link resistance, sister chromatid cohesion and genomic stability. Involved in maintaining centrosome number in mitosis.
DNA repair protein RAD51 homolog 2 (RAD51B, UniProt O15315). Involved in the homologous recombination repair (HRR) pathway of double-stranded DNA breaks arising during DNA replication or induced by DNA-damaging agents. May promote the assembly of presynaptic RAD51 nucleoprotein filaments. Binds single-stranded DNA and double-stranded DNA and has DNA-dependent ATPase activity. Part of the RAD21 paralog protein complex BCDX2 which acts in the BRCA1-BRCA2-dependent HR pathway. Upon DNA damage, BCDX2 acts downstream of BRCA2 recruitment and upstream of RAD51 recruitment. BCDX2 binds predominantly to the intersection of the four duplex arms of the Holliday junction and to junction of replication forks. The BCDX2 complex was originally reported to bind single-stranded DNA, single-stranded gaps in duplex DNA and specifically to nicks in duplex DNA. The BCDX2 subcomplex RAD51B:RAD51C exhibits single-stranded DNA-dependent ATPase activity suggesting an involvement in early stages of the HR pathway.
DNA repair protein RAD51 homolog 4 (RAD51D, UniProt O75771). Involved in the homologous recombination repair (HRR) pathway of double-stranded DNA breaks arising during DNA replication or induced by DNA-damaging agents. Bind to single-stranded DNA (ssDNA) and has DNA-dependent ATPase activity. Part of the Rad21 paralog protein complex BCDX2 which acts in the BRCA1-BRCA2-dependent HR pathway. Upon DNA damage, BCDX2 acts downstream of BRCA2 recruitment and upstream of RAD51 recruitment. BCDX2 binds predominantly to the intersection of the four duplex arms of the Holliday junction and to junction of replication forks. The BCDX2 complex was originally reported to bind single-stranded DNA, single-stranded gaps in duplex DNA and specifically to nicks in duplex DNA. Involved in telomere maintenance. The BCDX2 subcomplex XRCC2:RAD51D can stimulate Holliday junction resolution by BLM.
DNA repair protein XRCC2 (XRCC2, UniProt O43543). Involved in the homologous recombination repair (HRR) pathway of double-stranded DNA, thought to repair chromosomal fragmentation, translocations and deletions. Part of the Rad21 paralog protein complex BCDX2 which acts in the BRCA1-BRCA2-dependent HR pathway. Upon DNA damage, BCDX2 acts downstream of BRCA2 recruitment and upstream of RAD51 recruitment. BCDX2 binds predominantly to the intersection of the four duplex arms of the Holliday junction and to junction of replication forks. The BCDX2 complex was originally reported to bind single-stranded DNA, single-stranded gaps in duplex DNA and specifically to nicks in duplex DNA.
DNA repair protein XRCC3 (XRCC3, UniProt O43542). Involved in the homologous recombination repair (HRR) pathway of double-stranded DNA, thought to repair chromosomal fragmentation, translocations and deletions. Part of the RAD21 paralog protein complex CX3 which acts in the BRCA1-BRCA2-dependent HR pathway. Upon DNA damage, CX3 acts downstream of RAD51 recruitment; the complex binds predominantly to the intersection of the four duplex arms of the Holliday junction (HJ) and to junctions of replication forks. Involved in HJ resolution and thus in processing HR intermediates late in the DNA repair process; the function may be linked to the CX3 complex and seems to involve GEN1 during mitotic cell cycle progression. Part of a PALB2-scaffolded HR complex containing BRCA2 and RAD51C and which is thought to play a role in DNA repair by HR. Plays a role in regulating mitochondrial DNA copy number under conditions of oxidative stress in the presence of RAD51 and RAD51C.

Enzyme or complex: RAD51B-RAD51C-RAD51D-XRCC2-XRCC3 complex